Relations between molecules in a Homo sapiens pathway from Biofactoid.
The pairs below are inferred automatically from reactions and complexes. Any citations are for those, not for the pair itself.

- calcium(0) affects NFATC1.
- ORAI1 controls production of calcium(0).
- ERN1 interacts with STIM1.
- ORAI1 interacts with STIM1 [PMID 19249086, 19706554, 20418871, 21427704, 21876174, 22446186 and 6 more].

Genes (4): ERN1, NFATC1, ORAI1, STIM1
Small molecules (1): calcium(0)

Pathway: The ER stress sensor IRE1 interacts with STIM1 to promote store-operated calcium entry, T cell activation, and muscular differentiation.